MNXR110131: acetyl-CoA:taxan-10beta-ol O-transferase

Reaction: acetyl-CoA + 10-deacetylbaccatin III = baccatin III + CoA
Mass and charge balanced.
Compounds:
- acetyl-CoA (MNXM1104266; chebi:57288), C23H34N7O17P3S, charge -4, SMILES CC(=O)SCCNC(=O)CCNC(=O)[C@H](O)C(C)(C)COP(=O)([O-])OP(=O)([O-])OC[C@H]1O[C@@H](N2C=NC3=C2N=CN=C3N)[C@H](O)[C@@H]1OP(=O)([O-])[O-]
- 10-deacetylbaccatin III (MNXM1702; chebi:18193), C29H36O10, charge 0, SMILES CC(=O)O[C@@]12CO[C@@H]1C[C@H](O)[C@@]1(C)C(=O)[C@H](O)C3=C(C)[C@@H](O)C[C@@](O)([C@@H](OC(=O)C4=CC=CC=C4)[C@H]21)C3(C)C
- baccatin III (MNXM2003; chebi:32898), C31H38O11, charge 0, SMILES CC(=O)O[C@H]1C(=O)[C@@]2(C)[C@H]([C@H](OC(=O)C3=CC=CC=C3)[C@]3(O)C[C@H](O)C(C)=C1C3(C)C)[C@]1(OC(C)=O)CO[C@@H]1C[C@@H]2O
- CoA (MNXM727276; chebi:57287), C21H32N7O16P3S, charge -4, SMILES CC(C)(COP(=O)([O-])OP(=O)([O-])OC[C@H]1O[C@@H](N2C=NC3=C2N=CN=C3N)[C@H](O)[C@@H]1OP(=O)([O-])[O-])[C@@H](O)C(=O)NCCC(=O)NCCS
EC numbers: 2.3.1.167 (10-deacetylbaccatin III 10-O-acetyltransferase)

The same reaction in each source database:
- KEGG R06311 (acetyl-CoA:taxan-10beta-ol O-transferase): 10-Deacetylbaccatin III + Acetyl-CoA <=> Baccatin III + CoA
- MetaCyc 2.3.1.167-RXN: 10-deacetylbaccatin III + acetyl-CoA => baccatin III + coenzyme A
- Rhea 20137: 10-deacetylbaccatin III + acetyl-CoA = baccatin III + CoA
- ModelSEED rxn04184 (Acetyl-CoA:taxan-10beta-ol O-transferase; 10-deacetylbaccatin III 10-O-acetyltransferase; R06311; acetyl-CoA:taxan-10beta-ol O-acetyltransferase): Acetyl-CoA + 10-Deacetylbaccatin III = CoA + Baccatin III
